Pathway figure: Alignment of sequences adjacent to Y200 for human TRPV1–4
Paper: NGF rapidly increases membrane expression of TRPV1 heat-gated ion channels. Xuming Zhang, et al. EMBO J. 2005 Dec 21;24(24):4211-4223. PMC1356334, Figure 7
Candidate Homo sapiens genes, from OCR of the figure and alias matching: TRPV1, SRC, NGF

Caption: (A) Alignment of sequences adjacent to Y200 for human TRPV1–4. The bottom line shows conserved residues (*), which include the TRPV1 Y200 site (yellow bar). (B) Schematic diagram of the signaling pathways important in sensitization of TRPV1 by TrkA. The functionally most significant pathway is shown at the left (yellow, solid arrows). A smaller component of sensitization following exposure to NGF is mediated by phosphorylation of TRPV1 at residues S502 and S801, probably by the PLCγ/PKCɛ pathway (green, dashed arrows). PKCɛ is a crucial intermediate in sensitization of TRPV1 by bradykinin (pathway shown at the lower right of the diagram).
